Regulog: Mur - Rhodobacterales
Species: Rhodobacterales
Database: RegPrecise 3
Biological process: Manganese homeostasis
Effector: Manganese ion, (Mn2+)
Regulator family: FUR
Regulator type: Transcription factor
Regulation mode: repressor
Genomes: Silicibacter TM1040 (5 genes); Sulfitobacter sp. EE-36 (5 genes); Roseovarius nubinhibens ISM (1 genes); Silicibacter pomeroyi DSS-3 (5 genes); Oceanicola batsensis HTCC2597 (4 genes); Rhodobacter sphaeroides 2.4.1 (4 genes); Jannaschia sp. CCS1 (4 genes); Loktanella vestfoldensis SKA53 (4 genes); Oceanicola granulosus HTCC2516 (1 genes); Roseobacter sp. MED193 (5 genes); Roseovarius sp. 217 (4 genes); Rhodobacterales bacterium HTCC2654 (5 genes); Paracoccus denitrificans PD1222 (5 genes)
Most common sites: TTTGCAAATCCGTTTGAAA, TGTGAGAATAATTCTCATT, GTTGCGAAGCGTTCTCATA, AATGCGAATTAGTCGCATA, TATGCGACTAATTCGCATT, ATTGAGAATAATTCGCAAT

Regulated gene orthologs, most conserved first:
- sitA (Manganese ABC transporter, periplasmic-binding protein SitA): 11 of 13 genomes (TM1040_0098, EE36_12418, SPO3366, OB2597_13568, RSP_0904, Jann_2080, SKA53_08116, MED193_12968, ROS217_05129, RB2654_19543, Pden_1259)
- sitB (Manganese ABC transporter, ATP-binding protein SitB): 11 of 13 genomes (TM1040_0099, EE36_12423, SPO3365, OB2597_13573, RSP_0905, Jann_2081, SKA53_08121, MED193_12963, ROS217_05124, RB2654_19548, Pden_1258)
- sitC (Manganese ABC transporter, inner membrane permease protein SitC): 11 of 13 genomes (TM1040_0100, EE36_12428, SPO3364, OB2597_13578, RSP_0906, Jann_2082, SKA53_08126, MED193_12958, ROS217_05119, RB2654_19553, Pden_1257)
- sitD (Manganese ABC transporter, inner membrane permease protein SitD): 11 of 13 genomes (TM1040_0101, EE36_12433, SPO3363, OB2597_13583, RSP_0908, Jann_2083, SKA53_08131, MED193_12953, ROS217_05114, RB2654_19558, Pden_1256)
- irr (Iron-responsive regulator Irr): 3 of 13 genomes (TM1040_0183, SPOA0445, MED193_17849)
- mur (Manganese uptake regulation protein Mur): 3 of 13 genomes (EE36_12413, RB2654_19538, Pden_1260)
- mntX (Predicted manganese transporter): 2 of 13 genomes (ISM_02005, OG2516_13601)
